MNXR107343: D-mannitol-1-phosphate phosphohydrolase

Reaction: D-mannitol + phosphate = D-mannitol 1-phosphate + H2O
Mass and charge balanced.
EC numbers: 3.1.3.22 (mannitol-1-phosphatase); 3.1.3.23 (sugar-phosphatase)

The same reaction in each source database:
- KEGG R02167 (D-mannitol-1-phosphate phosphohydrolase): D-Mannitol 1-phosphate + H2O <=> Mannitol + Orthophosphate
- MetaCyc MANNITOL-1-PHOSPHATASE-RXN: H2O + D-mannitol 1-phosphate => phosphate + D-mannitol
- Rhea 19537: D-mannitol 1-phosphate + H2O = D-mannitol + phosphate
- SABIO-RK 581: H2O + D-Mannitol 1-phosphate = Phosphate + D-Mannitol
- SABIO-RK 9945: H2O + Mannitol 1-phosphate = Phosphate + Mannitol
- ModelSEED rxn01560 (D-Mannitol-1-phosphate phosphohydrolase; D-mannitol-1-phosphate phosphohydrolase; Mannitol-1-phosphatase; R02167; mannitol-1-phosphatase; mannitol-1-phosphate phosphatase): H2O + D-mannitol, 1-(dihydrogenphosphate) = Phosphate + D-Mannitol
- ModelSEED rxn20172 (mannitol-1-phosphate phosphatase; D-Mannitol-1-phosphate phosphohydrolase; D-mannitol-1-phosphate phosphohydrolase; MANNITOL-1-PHOSPHATASE-RXN.c; Mannitol-1-phosphatase; mannitol-1-phosphatase): H2O + D-mannitol, 1-(dihydrogenphosphate) = Phosphate + D-Mannitol
- ModelSEED rxn32198 (Mannitol-1-phosphatase; D-Mannitol-1-phosphate phosphohydrolase; D-mannitol-1-phosphate phosphohydrolase; mannitol-1-phosphatase; mannitol-1-phosphate phosphatase; rxn443_m): H2O + D-mannitol, 1-(dihydrogenphosphate) = Phosphate + D-Mannitol
- ModelSEED rxn32222 (Mannitol-1-phosphatase; D-Mannitol-1-phosphate phosphohydrolase; D-mannitol-1-phosphate phosphohydrolase; mannitol-1-phosphatase; mannitol-1-phosphate phosphatase; rxn443_v): H2O + D-mannitol, 1-(dihydrogenphosphate) = Phosphate + D-Mannitol
- VMH MNLP: Water + D-Mannitol 1-phosphate => hydrogenphosphate + D-Mannitol
